Glucosylceramides
Homo sapiens, Comparative Toxicogenomics Database, MeSH D005963

Interactions in context:
- ABCB1 protein results in increased chemical synthesis of Glucosylceramides (PMID 14662772)
- Cyclosporine inhibits the reaction [ABCB1 protein results in increased chemical synthesis of Glucosylceramides] (PMID 14662772)
- Ketoconazole inhibits the reaction [ABCB1 protein results in increased chemical synthesis of Glucosylceramides] (PMID 14662772)

Effects on cell and tissue processes:
- [Cyclosporine results in decreased glycosphingolipid biosynthetic process] which results in decreased abundance of Glucosylceramides, in Astrocytes, Cell Line, Tumor (PMID 14662772)
- [Cyclosporine results in decreased glycosphingolipid biosynthetic process] which results in decreased abundance of Glucosylceramides, in Larynx, Epithelial Cells, Cell Line, Tumor (PMID 14662772)
- [Cyclosporine results in decreased glycosphingolipid biosynthetic process] which results in decreased abundance of Glucosylceramides, in Meninges, Cell Line, Tumor (PMID 14662772)
- [Cyclosporine results in decreased glycosphingolipid biosynthetic process] which results in decreased abundance of Glucosylceramides, in B-Lymphocytes, Cell Line, Tumor (PMID 14662772)
- [Cyclosporine results in decreased glycosphingolipid biosynthetic process] which results in decreased abundance of Glucosylceramides, in Ovary, Cell Line, Tumor (PMID 14662772)
- [Cyclosporine results in decreased glycosphingolipid biosynthetic process] which results in decreased abundance of Glucosylceramides, in Urinary Bladder, Cell Line, Tumor (PMID 14662772)
- [Ketoconazole results in decreased glycosphingolipid biosynthetic process] which results in decreased abundance of Glucosylceramides, in Astrocytes, Cell Line, Tumor (PMID 14662772)
- [Ketoconazole results in decreased glycosphingolipid biosynthetic process] which results in decreased abundance of Glucosylceramides, in B-Lymphocytes, Cell Line, Tumor (PMID 14662772)
- [Ketoconazole results in decreased glycosphingolipid biosynthetic process] which results in decreased abundance of Glucosylceramides, in Ovary, Cell Line, Tumor (PMID 14662772)
- [Ketoconazole results in decreased glycosphingolipid biosynthetic process] which results in decreased abundance of Glucosylceramides, in Urinary Bladder, Cell Line, Tumor (PMID 14662772)
